Reaction: D-Glyceraldehyde 3-phosphate + H2O + Nicotinamide 1,N6-ethenoadenine dinucleotide phosphate <-> Glycerate 3-phosphate + H+ + Reduced nicotinamide 1,N6-ethenoadenine dinucleotide phosphate (SABIO-RK)

Apium graveolens: glyceraldehyde-3-phosphate dehydrogenase (NADP+) (EC 1.2.1.9), Q9SNX8.
  - Nicotinamide 1,N6-ethenoadenine dinucleotide phosphate + D-Glyceraldehyde 3-phosphate + H2O => H+ + Reduced nicotinamide 1,N6-ethenoadenine dinucleotide phosphate + Glycerate 3-phosphate; tissue leaf; rate law Michaelis-Menten; pH 8.5, 30 °C; concentration(Nicotinamide 1,N6-ethenoadenine dinucleotide phosphate) 1e-06 to 0.0005 M, Vmax 0.0005367 katal g^-1, Km(Nicotinamide 1,N6-ethenoadenine dinucleotide phosphate) 4e-05 M, concentration(D-Glyceraldehyde 3-phosphate) 0.0012 M, Vmax/Km(Nicotinamide 1,N6-ethenoadenine dinucleotide phosphate) 2.7e+06 M^-1 s^-1